A drug

Properties
Formula: C6502H10014N1730O2040S42
Exact mass: 146314.1307
Mol weight: 146404.25
Type: Peptide Monoclonal antibody
Sequence: (Heavy chain) QVQLVQSGPE VKKPGASVKV SCKASGYTFT DYAVHWVRQA PGKRLEWIGV ISTYNDYTYN NQDFKGRVTM TRDTSASTAY MELSRLRSED TAVYYCARGN SYFYALDYWG QGTSVTVSSA STKGPSVFPL APSSKSTSGG TAALGCLVKD YFPEPVTVSW NSGALTSGVH TFPAVLQSSG LYSLSSVVTV PSSSLGTQTY ICNVNHKPSN TKVDKKVEPK SCDKTHTCPP CPAPELLGGP SVFLFPPKPK DTLMISRTPE VTCVVVDVSH EDPEVKFNWY VDGVEVHNAK TKPREEQYNS TYRVVSVLTV LHQDWLNGKE YKCKVSNKAL PAPIEKTISK AKGQPREPQV YTLPPSRDEL TKNQVSLTCL VKGFYPSDIA VEWESNGQPE NNYKTTPPVL DSDGSFFLYS KLTVDKSRWQ QGNVFSCSVM HEALHNHYTQ KSLSLSPG (Light chain) EIVLTQSPAT LSLSPGERAT LSCRASESVD SYGKSFMHWY QQKPGQAPRL LIYRASNLES GIPARFSGSG SGTDFTLTIS SLEPEDFAVY YCQQSNEDPW TFGGGTKLEI KRTVAAPSVF IFPPSDEQLK SGTASVVCLL NNFYPREAKV QWKVDNALQS GNSQESVTEQ DSKDSTYSLS STLTLSKADY EKHKVYACEV THQGLSSPVT KSFNRGECE (Disulfide bridge: H22-H96, H146-H202, H222-L218, H228-H'228, H231-H'231, H263-H323, H369-H427, H'22-H'96, H'146-H'202, H'222-L'218, H'263-H'323, H'369-H'427, L23-L92, L138-L198, L'23-L'92, L'138-L'198)

Efficacy
Antineoplastic

Targets
PTK7

Name of this drug: Cofetuzumab (USAN/INN)
KEGG drug D11119

Classification
Target-based classification of drugs > Protein kinases > Receptor tyrosine kinases (RTK) > CCK family > PTK7

Cross-references
CAS: 1869928-62-0
PubChem: 376219043
